Relations of Homo sapiens RITA1 in Comparative Toxicogenomics Database, through Pathway Commons

RITA1 is affected by Copper [PMID 20971185]; FR900359 [PMID 37730182]; Lactic Acid [PMID 30851411]; all-trans-retinoic acid [PMID 33167477]; cisplatin [PMID 27392435]; cobalt dichloride [PMID 19376846]; copper(II) sulfate [PMID 19549813]; formaldehyde [PMID 23649840]; menadione [PMID 20044591]; sunitinib [PMID 31533062]; valproic acid [PMID 28001369].